Pathway figure: Bmh2 stress pathway is conserved in tardigrades.Notes: The bmh2 pathway was shown to exist not only in vertebrates but also in yeast
Paper: Transcriptome Analysis in Tardigrade Species Reveals Specific Molecular Pathways for Stress Adaptations. Frank Förster, et al. Bioinform Biol Insights. 2012;6:69-96. PMC3342025, F5
Candidate Homo sapiens genes, from OCR of the figure and alias matching: SPTLC1, CLTB, SPTLC2

Caption: Bmh2 stress pathway is conserved in tardigrades.Notes: The bmh2 pathway was shown to exist not only in vertebrates but also in yeast. It is also conserved in Hypsibius dujardini and Milnesium tardigradum. Key regulators (bmh2, Sck1) as well as depending metabolic enzymes are indicated together with GenBank identifiers (top) comparing man, yeast and H. dujardini. There are sequence similar candidate sequences for Lcb1 and Lcb2 in H. dujardini, but it is not known which is regulated by bmh2 or Sck1. Trehalase has not been found (question mark). In Milnesium tardigradum only the two regulators, bmh2 and Sck1 have been identified.
